Mitochondrial pyruvate carrier 1 (gene MPC1, UniProt Q9Y5U8, HMDBP11834, locus 6q27); also called Brain protein 44-like protein

Organism: Homo sapiens
Specific function: Mediates the uptake of pyruvate into mitochondria.

Pathways
2-ketoglutarate dehydrogenase complex deficiency (SMP00549); Citric Acid Cycle (SMP00057); Congenital lactic acidosis (SMP00546); Fructose-1,6-diphosphatase deficiency (SMP00562); Fumarase deficiency (SMP00547); Glutaminolysis and Cancer (SMP02298); Glycogen Storage Disease Type 1A (GSD1A) or Von Gierke Disease (SMP00374); Glycogenosis, Type IA. Von gierke disease (SMP00581); Glycogenosis, Type IB (SMP00573); Glycogenosis, Type IC (SMP00574); Glycolysis / Gluconeogenesis (map00010); Mitochondrial complex II deficiency (SMP00548); Phosphoenolpyruvate carboxykinase deficiency 1 (PEPCK1) (SMP00560); Pyruvate dehydrogenase deficiency (E2) (SMP00551); Pyruvate dehydrogenase deficiency (E3) (SMP00550); The oncogenic action of 2-hydroxyglutarate (SMP02291); The oncogenic action of D-2-hydroxyglutarate in  Hydroxygluaricaciduria (SMP02359); The Oncogenic Action of Fumarate (SMP02295); The oncogenic action of L-2-hydroxyglutarate in  Hydroxygluaricaciduria (SMP02358); The Oncogenic Action of Succinate (SMP02292); Transfer of Acetyl Groups into Mitochondria (SMP00466); Triosephosphate isomerase (SMP00563); Warburg Effect (SMP00654)

Gene Ontology
Biological process: transport
Cellular component: integral to membrane; mitochondrial inner membrane